Stress processing and regulation of the HPA axis, highlighting modulation by the ECS and hypothalamic neuropeptides
The Endocannabinoid System in Neuropsychiatric Disorders: Mechanisms, Dysregulation and Therapeutic Potential. Timur Mušić, et al. Biomedicines. 2026 May;14(5). PMC13203790, F2

Schematic overview of stress processing and regulation of the HPA axis, highlighting modulation by the ECS and hypothalamic neuropeptides. Stress-related stimuli from the activated amygdala activate the PVN–CRH–ACTH–cortisol pathway, with cortisol exerting systemic effects and negative feedback. The ECS modulates HPA activity at multiple levels via CB1 signaling and, to a lesser extent, CB2 during prolonged stress. The second panel illustrates ECS interactions with oxytocin and vasopressin neurons in the PVN and SON, whereby CB1 activation facilitates oxytocin release and limits vasopressin-mediated stress amplification. Upward (↑) and downward (↓) arrows indicate relative increases or decreases in concentration, activity, or physiological effect, while dashed arrows denote modulatory or inhibitory influences, including feedback regulation and indirect effects. ACTH—adrenocorticotropic hormone; CB1—cannabinoid receptor type 1; CB2—cannabinoid receptor type 2; CRH—corticotropin-releasing hormone; ECS—endocannabinoid system; GABA—gamma-aminobutyric acid; HPA—hypothalamic–pituitary–adrenal; PVN—paraventricular nucleus; SON—supraoptic nucleus. Conceptually adapted from references [41,42,43,44,48,49,50]. Created in BioRender. Mušić T. (2026) https://BioRender.com/rstasrj (accessed on 18 February 2026)
